trans-2-C26-CoA (cpd16841) in ModelSEED biochemistry

Formed in:
- 3-hydroxy-C26-CoA <=> H2O + trans-2-C26-CoA (rxn13169)
Consumed in:
- NADPH + H+ + trans-2-C26-CoA <=> NADP + C26-CoA (rxn13105)